Caption: MST1 acts as a regulator of the extrinsic apoptotic pathway in Jurkat T cells. PI3K signaling blockade by GDC-0941 resulted in the abrogation of AKT kinase phosphorylation at S473 and significantly attenuated the phosphorylation of P70S6K and c-RAF kinase. This led to a paradoxical increase in the phosphorylation of MEK1/2 at S217/S221 and ERK1/2 at T202/Y204 followed by the activation of MEK-ERK signaling. Active ERK1/2 signaling stimulated the proteolytic activation of MST1 which was insensitive to the experimentally determined concentration of the Z-DEVD-FMK inhibitor. At selected concentrations, Z-DEVD-FMK effectively blocked the activity of caspase-3, -7 and -9 but was insufficient to block the proteolytic activation of caspase-8, suggesting the potential activation of MST1 by caspase-8. On the other hand, the inhibition of MST1 levels by siRNA significantly reduced the proteolytic activation of caspase-3, -7 and -8, rendering MST1 a potential regulator of caspase-8 activity in Jurkat T cells. Moreover, activity of caspase-3/-7 potentiates the proteolytic activation of MST1, hence we presume the existence of a positive feed-back loop orchestrated by MST1 to amplify the apoptotic signal in Jurkat T cells. PLK1 and NEK2 were predicted as potential regulators of MST1 activity during PI3K signaling blockade. Cleavage of caspase-9 was not determined in this study.
Paper: The MEK-ERK-MST1 Axis Potentiates the Activation of the Extrinsic Apoptotic Pathway during GDC-0941 Treatment in Jurkat T Cells. Jana Nováková, et al. Cells. 2019 Feb;8(2):191. PMC6406719, F6
Pathway figure: MST1 acts as a regulator of the extrinsic apoptotic pathway in Jurkat T cells
